Candidate Homo sapiens genes, from OCR of the figure and alias matching: LIPB, LIPA, CRP

Caption: Working model for pathway for bacterial lipoic acid metabolism and its possible regulation. (A) A pathway proposed for lipoic acid synthesis and its scavenging in Shewanella. LipA, lipoic acid synthase; LipB, Octanoyl-ACP: protein ligase (N-octanoyltransferase); PdhR, pyruvate dehydrogenase operon repressor; LD, lipoyl domain (in light blue); ACP, acyl carrier protein (in white oval). Shewanella lipB/A expression is shut off by the cAMP-CRP complex on the condition of low glucose level (or high cAMP concentration) (B), whereas is induced upon high concentration of glucose is available (or cytosolic cAMP is limited) (C). Blue dots denote cAMP molecules, green regular hexagon represents glucose, and purple ovals indicate CRP protein. CRP, cAMP-receptor protein.
Paper: A new regulatory mechanism for bacterial lipoic acid synthesis. Huimin Zhang, et al. Microbiologyopen. 2015 Apr;4(2):282-300. PMC4398509, F1
Pathway figure: Working model for pathway for bacterial lipoic acid metabolism and its possible regulation
